A biochemical reaction

## Equation
L-Threonine + ATP + HCO3- + H+ <=> L-Threonylcarbamoyladenylate + Diphosphate + H2O

## Compounds
- H2O (C00001, H2O)
- ATP (C00002, C10H16N5O13P3)
- Diphosphate (C00013, H4P2O7)
- H+ (C00080, H)
- L-Threonine (C00188, C4H9NO3)
- HCO3- (C00288, HCO3)
- L-Threonylcarbamoyladenylate (C20641, C15H21N6O11P)

## Substrate-product pairs
- L-Threonine / L-Threonylcarbamoyladenylate (RC00745)

The reaction described above: ATP:L-threonyl,bicarbonate adenylyltransferase
KEGG reaction R10463

## Enzymes
- L-threonylcarbamoyladenylate synthase (EC 2.7.7.87)

## Orthologs
- L-threonylcarbamoyladenylate synthase (tsaC, rimN, K07566): human YRDC; budding yeast SUA5; Arabidopsis AT5G60590; E. coli tsaC

## Cross-references
- RHEA: 36410
